DNA repair-scaffolding protein
KEGG ortholog K22806
Symbol: SPIDR

Pathways:
- Homologous recombination (map03440)

Diseases:
- Ovarian dysgenesis (H00599)

Functional classification:
- KEGG Orthology (KO) > Brite Hierarchies > Protein families: genetic information processing > DNA repair and recombination proteins
- DNA repair and recombination proteins > Eukaryotic type > DSBR (double strand breaks repair) > HR (homologous recombination) > Other HR factors

Genes in model organisms:
- Homo sapiens (human): SPIDR
- Mus musculus (house mouse): Spidr
- Rattus norvegicus (rat): Spidr
- Danio rerio (zebrafish): spidr

References:
- Wan L et al. Scaffolding protein SPIDR/KIAA0146 connects the Bloom syndrome helicase with homologous recombination repair. Proc Natl Acad Sci U S A 110:10646-51 (2013) doi:10.1073/pnas.1220921110
